Pathway figure: Ionizing Radiation Induces Altered Neuronal Differentiation by mGluR1 through PI3K-STAT3 Signaling in C17.2 Mouse Neural Stem-Like Cells
Paper: Ionizing Radiation Induces Altered Neuronal Differentiation by mGluR1 through PI3K-STAT3 Signaling in C17.2 Mouse Neural Stem-Like Cells. Hyeon Soo Eom, et al. PLoS One. 2016;11(2):e0147538. PMC4734671, F10
Automatic matches of the figure's words to Homo sapiens gene names (unchecked): PIK3CA, PIK3CB, PIK3CD, PIK3CG, PIK3R3, PIK3R4, PIK3R5, PIK3R6, PIK3R1, PIK3R2, STAT3, TP53, TP63, TP73, GRM1

Caption: Ionizing radiation promotes the neuronal differentiation of C17.2 cells via two independent signaling pathways, PI3K-p53 and PI3K-STAT3-mGluR1. p53 and STAT3 may play as the downstream target of PI3K signaling in IR-induced neuronal differentiation of C17.2 cells. The activation of p53 via PI3K may be involved in the IR-induced neurite outgrowth and neuronal marker expressions. mGluR1 signaling of PI3K-STAT3 downstream may also be involved in the IR-induced neuronal function-related protein expressions as well as neurite outgrowth and neuronal marker expressions.
